Pathway: pentose phosphate pathway
Organism: Bacillus licheniformis

Class: Carbohydrate degradation

Sub-pathway: D-ribulose 5-phosphate from D-glucose 6-phosphate (oxidative stage)
Step 3 of 3: 6-phosphogluconate dehydrogenase, decarboxylating, gene gntZ, UniProt P52207, EC 1.1.1.44
  6-phospho-D-gluconate + NADP(+) = D-ribulose 5-phosphate + CO2 + NADPH [RHEA:10116]
  Function: Catalyzes the oxidative decarboxylation of 6-phosphogluconate to ribulose 5-phosphate and CO(2), with concomitant reduction of NADP to NADPH.
  Evidence for the pathway: by similarity
